SynGO synapse annotation of Pdxp
Organism: Mus musculus
Type: Gene Ontology causal activity model
Rationale: Figure 1, S3: Comparing the morphology of hippocampal dendritic spines in PLPP/CIN (aka. Chronophin, gene PDXP) knockouts and transgenic mice overexpressing human PLPP/CIN to wildtype mice, there was no effect on dendritic spine density, an increase in spine head width/size in knockouts and a decrease in the transgenic mice. Thus, PLPP/CIN is a negative regulator of dendritic spine (head) size. Figure 2, 3: PLPP/CIN disruption affects both LTP and LTD. Figure 5: PLPP/CIN expression modulates the binding of regulatory molecules (GluN1, PSD95, CaMKII, pCaMKII, calcineurin) to GluN2A. Taken together, authors infer that PLPP/CIN (aka. Chronophin, gene PDXP) is localized to the postsynapse and regulates structural plasticity (Fig. 8).. Experimental description: M&M: "Tg mice and KO mice were generated from Macrogen (Seoul, South Korea) and Taconic biosciences, Inc (NY, USA), respectively" Result section: "PLPP/CIN was overexpressed in CA1 pyramidal neurons and dentate granule neurons in Tg mice (Fig. 1C)."

Annotated activities:
1. activity of Pdxp [direct assay, knockout, microscopy: PMID 27212638]
   part of: regulation of modification of postsynaptic structure (occurs in glutamatergic synapse (part of hippocampal formation)) [PMID 27212638]

Gene products: Pdxp